Type: protein
Organism: Homo sapiens

Curated causal relations that act on it:
ULK1 (Serine/threonine-protein kinase ULK1) up-regulates the activity of [this protein] by phosphorylation at Ser29 (LARDLVDsVDDAEGL).
  Evidence (PMID 27938392; Homo sapiens): ULK1 phosphorylates [this protein] at serine 29.

Regulated entity: ATG14
Identifier: Q6ZNE5
Protein name: Beclin 1-associated autophagy-related key regulator